Organism: Bos taurus
Type: enzyme
General function: Coenzyme transport and metabolism

## Reactions
Phosphohydroxypyruvic acid + L-Glutamic acid <=> Phosphoserine + Oxoglutaric acid

## Pathways
Amino-acid biosynthesis; L-serine biosynthesis; L-serine from 3-phospho-D-glycerate: step 2/3

## Associated metabolites
L-Glutamic acid; Oxoglutaric acid; Pyridoxal 5'-phosphate; DL-O-Phosphoserine

Protein: Phosphoserine aminotransferase (gene PSAT1, UniProt A6QR28, BMDBP00855)